Reaction catalysed:
- hygromycin B + ATP = 4-O-phosphohygromycin B + ADP + H(+)
Rhea reactions: hygromycin B + ATP = 4-O-phosphohygromycin B + ADP + H(+) (RHEA:26064)

Swiss-Prot proteins (1 in 1 organisms):
- Escherichia coli: hph (P00557)

This is EC 2.7.1.163, hygromycin B 4-O-kinase.
Other names: hygromycin-B kinase
Class: Transferases (EC 2.-.-.-) > Transferring phosphorus-containing groups (EC 2.7.-.-) > Phosphotransferases with an alcohol group as acceptor (EC 2.7.1.-)
Comments:
- Phosphorylates the antibiotic hygromycin B.
- Whereas the enzyme from Streptomyces hygroscopicus (EC 2.7.1.119) catalyzes the formation of 7''-O-phosphohygromycin B, this enzyme, found in Escherichia coli carrying a plasmid conferring resistance to hygromycin-B, forms 4-O-phosphohygromycin B.
- Formerly EC 2.7.1.n6.
